MNXR143596: R06912

Reaction: 2-Hydroxy-8-methylchromene-2-carboxylate (MNXM6726) = 2-hydroxy-3-methylbenzylidenepyruvic acid (MNXM739714)
Mass and charge balanced.
EC numbers: 5.3.99.-

The same reaction in each source database:
- KEGG R06912: 2-Hydroxy-8-methylchromene-2-carboxylate <=> 2-Hydroxy-3-methylbenzalpyruvate
- ModelSEED rxn04721 (R06912): 2-Hydroxy-8-methylchromene-2-carboxylate = 2-Hydroxy-3-methylbenzalpyruvate
